SLC25A38 (solute carrier family 25, member 38)
Signalling relations curated in SPIKE. Organism: Homo sapiens.

- Interacts with: EMG1 (Y2H) [PMID 16169070]; ZSCAN16 (Y2H) [PMID 16169070]; SLC25A38 (Y2H) [PMID 16169070]; SLC25A38 (Y2H) [PMID 16169070]